Action of cerebral lymphatic system in brain diseases due to impaired renal function
Connecting the Dots: The Cerebral Lymphatic System as a Bridge Between the Central Nervous System and Peripheral System in Health and Disease. Hongxiang Zhao, et al. Aging Dis. 2024 Feb 1;15(1). PMC10796102, F6

Mechanism of action of cerebral lymphatic system in brain diseases due to impaired renal function. (A) Indoxyl sulfate (IS) accumulates during impaired renal function and activates its receptor AhR (Aryl hydrocarbon Receptor), which in turn activates downstream oxidative stress, inflammation and apoptotic pathways. This ultimately leads to the damage of astrocytes. This is a common mechanism for the development of kidney-induced neurodegenerative and cerebrovascular diseases. (B) The accumulation of metabolic wastes in the brain is able to increase the expression of AQP-4 and widen the perivascular spaces. This induces the development of neurodegenerative diseases. (C) The accumulation of metabolic wastes in the brain can cause endothelial cell damage, increased AQP-4 expression, and the enlargement of perivascular spaces. This can induce the development of cerebrovascular diseases such as intracranial aneurysms

Text mining of the figure suggests these Homo sapiens genes: AHR, UNK, DUSP16, DUSP5, DUSP8, DUSP1, TH
